MNXR197583: UDP-glucose:ditrans,octacis-undecaprenyl-phosphate glucose phosphotransferase

Reaction: UMP (MNXM1104823) + alpha-D-Glucopyranosyl-diphospho-ditrans,octacis-undecaprenol (MNXM1370281) = UDP-alpha-D-glucose (MNXM1364019) + di-trans,poly-cis-Undecaprenyl phosphate (MNXM1372531)
Mass and charge balanced.
EC numbers: 2.7.8.31 (undecaprenyl-phosphate glucose phosphotransferase)

The same reaction in each source database:
- KEGG R09641 (UDP-glucose:ditrans,octacis-undecaprenyl-phosphate glucose phosphotransferase): UDP-glucose + di-trans,poly-cis-Undecaprenyl phosphate <=> UMP + alpha-D-Glucopyranosyl-diphospho-ditrans,octacis-undecaprenol
